# apoptogenic protein 1
KEGG ortholog K23506
Symbol: APOPT1

[Genes in model organisms]
- Homo sapiens (human): COA8
- Drosophila melanogaster (fruit fly): Coa8
- Caenorhabditis elegans (nematode): Y39B6A.34
- Rattus norvegicus (rat): Coa8
